Ornithine Aminotransferase Deficiency (OAT Deficiency) (SMP0000363, PW000089)

Organism: Homo sapiens
Category: Metabolite Pathway / Disease

Summary
Ornithine aminotransferase deficiency (OAT deficiency, ornithine keto acid aminotransferase deficiency, OKT deficiency, ornithine-delta-aminotransferase deficiency, gyrate atrophy of the choroid and retina) is an autosomal recessive disorder of ornithine metabolism caused by a defective ornithine aminotransferase (OAT). OAT catalyzes the conversion of ornithine into proline which is a conditionally essential amino acid. This disease is characterized by a very large accumulation of ornithine in the blood. Symptoms of the disease include tunnel vision, night blindness, myopia, and progressive vision loss.

Steps
1. Carbon dioxide + 2 Adenosine triphosphate + Ammonia + Water => Carbamoyl phosphate + Phosphoric acid + 2 Adenosine diphosphate; catalyst: Carbamoyl-phosphate synthase [ammonia], mitochondrial (CPS1); EC 6.3.4.16; in Mitochondrion
2. Carbamoyl phosphate + Ornithine => Citrulline + Phosphate; catalyst: Ornithine carbamoyltransferase, mitochondrial (OTC); EC 2.1.3.3; in Mitochondrial Matrix
3. Transport: 0 Citrulline [Mitochondrial Matrix] + Ornithine [Cytoplasm] => 0 Citrulline [Cytoplasm] + Ornithine [Mitochondrial Matrix]; transporter: Mitochondrial ornithine transporter 1 (SLC25A15)
4. L-Aspartic acid + Citrulline + Adenosine triphosphate => Adenosine monophosphate + Argininosuccinic acid + Pyrophosphate; catalyst: Argininosuccinate synthase (ASS1); EC 6.3.4.5; in Cytoplasm
5. 2 Argininosuccinic acid => Fumaric acid + L-Arginine; catalyst: Argininosuccinate lyase (ASL); EC 4.3.2.1; in Cytoplasm
6. L-Arginine + Water => Ornithine + Urea; catalyst: Arginase-1 (ARG1); EC 3.5.3.1; in Cytoplasm
7. 4 Oxygen + 2 L-Arginine + 3 NADPH => 2 Nitric oxide + 3 NADP + 2 N(omega)-Hydroxyarginine + 4 Water; catalyst: Nitric-oxide synthase, brain (NOS1); EC 1.14.13.39; in Cell Membrane
8. Glycine + L-Arginine <=> Guanidoacetic acid + Ornithine; catalyst: Glycine amidinotransferase, mitochondrial (GATM); EC 2.1.4.1; in Mitochondrial Matrix
9. Guanidoacetic acid + S-Adenosylmethionine => Creatine + S-Adenosylhomocysteine; catalyst: Guanidinoacetate N-methyltransferase (GAMT); EC 2.1.1.2; in Cytoplasm
10. Creatine + Adenosine triphosphate => Phosphocreatine + Adenosine diphosphate; catalyst: Creatine kinase B-type (CKB); EC 2.7.3.2; in Cytoplasm
11. L-Arginine + tRNA(Arg) + Adenosine triphosphate => Adenosine monophosphate + Pyrophosphate + L-Arginyl-tRNA(Arg); catalyst: Probable arginine--tRNA ligase, mitochondrial (RARS2); EC 6.1.1.19; in Mitochondrial Matrix
12. Oxoglutaric acid + Ornithine <=> L-Glutamic γ-semialdehyde + L-Glutamic acid; catalyst: Ornithine aminotransferase, mitochondrial (OAT); EC 2.6.1.13; in Mitochondrial Matrix
13. Water + L-Glutamic acid + NAD => Ammonia + Oxoglutaric acid + NADH; catalyst: Glutamate dehydrogenase 1, mitochondrial (GLUD1); EC 1.4.1.3; in Mitochondrial Matrix
14. L-Glutamic γ-semialdehyde + Water + NAD => L-Glutamic acid + NADH + Hydrogen Ion; catalyst: Delta-1-pyrroline-5-carboxylate dehydrogenase, mitochondrial (ALDH4A1); EC 1.2.1.88; in Mitochondrial Matrix
15. L-Glutamic γ-semialdehyde <=> 1-Pyrroline-5-carboxylic acid; spontaneous; in Mitochondrial Matrix
16. 2 Water + 1-Pyrroline-5-carboxylic acid + NAD <=> L-Glutamic acid + NADH; catalyst: Delta-1-pyrroline-5-carboxylate dehydrogenase, mitochondrial (ALDH4A1); EC 1.2.1.88; in Mitochondrial Matrix
17. 1-Pyrroline-5-carboxylic acid <=> L-Proline; catalyst: Proline dehydrogenase 1, mitochondrial (PRODH); EC 1.5.5.2; in Mitochondrial Matrix
18. L-Proline => D-Proline; in Cytosol
19. D-Proline + Water + Oxygen => 1-Pyrroline-2-carboxylic acid + Hydrogen peroxide + Ammonia; catalyst: D-amino-acid oxidase (DAO); EC 1.4.3.3; in Lysosome
20. Adenosine triphosphate + tRNA(Pro) + L-Proline => Adenosine monophosphate + L-Prolyl-tRNA(Pro) + Pyrophosphate; catalyst: Bifunctional glutamate/proline--tRNA ligase (EPRS1); EC 6.1.1.17; in Cytoplasm
21. L-Proline + NAD => 1-Pyrroline-5-carboxylic acid + NADH; catalyst: Pyrroline-5-carboxylate reductase 2 (PYCR2); EC 1.5.1.2; in Cytoplasm
22. Oxygen + Oxoglutaric acid + L-Proline => 4-Hydroxyproline + Carbon dioxide + Succinic acid; catalyst: Prolyl 4-hydroxylase (P4HA3); EC 1.14.11.2; in Cytoplasm
23. Water + 4-Hydroxyproline + Oxygen => 1-Pyrroline-4-hydroxy-2-carboxylate + Hydrogen peroxide + Ammonia; catalyst: D-amino-acid oxidase (DAO); EC 1.4.3.3; in Lysosome
24. 4-Hydroxyproline <=> Pyrroline hydroxycarboxylic acid; catalyst: Proline dehydrogenase 1, mitochondrial (PRODH); EC 1.5.5.2; in Mitochondrial Matrix
25. NAD + Water + Pyrroline hydroxycarboxylic acid => 4-Hydroxy-L-glutamic acid + NADPH; catalyst: Delta-1-pyrroline-5-carboxylate dehydrogenase, mitochondrial (ALDH4A1); EC 1.2.1.88; in Mitochondrion
26. Oxalacetic acid + 4-Hydroxy-L-glutamic acid => L-Aspartic acid + 4-Hydroxy-2-oxoglutaric acid; catalyst: Aspartate aminotransferase, cytoplasmic (GOT1); in Cytosol
27. 4-Hydroxy-L-glutamic acid <=> L-4-Hydroxyglutamate semialdehyde; catalyst: Proline dehydrogenase 1, mitochondrial (PRODH); EC 1.5.5.2; in Mitochondrion
28. NAD + 4-Hydroxy-L-glutamic acid + Water => NADPH + L-4-Hydroxyglutamate semialdehyde; catalyst: Delta-1-pyrroline-5-carboxylate dehydrogenase, mitochondrial (ALDH4A1); EC 1.2.1.88; in Mitochondrion
29. Pyrroline hydroxycarboxylic acid <=> L-4-Hydroxyglutamate semialdehyde; spontaneous; in Mitochondrion
30. 4-Hydroxyproline + NAD => NADH + Pyrroline hydroxycarboxylic acid; catalyst: Pyrroline-5-carboxylate reductase 2 (PYCR2); EC 1.5.1.2; in Cytoplasm

Linked pathways
D-Arginine and D-Ornithine Metabolism (SMP0000036) via Ornithine, L-Arginine; Alanine Metabolism (SMP0000055) via L-Aspartic acid; Citric Acid Cycle (SMP0000057) via Fumaric acid

Proteins
Delta-1-pyrroline-5-carboxylate dehydrogenase, mitochondrial (ALDH4A1, P30038); Ornithine aminotransferase, mitochondrial (OAT, P04181); Carbamoyl-phosphate synthase [ammonia], mitochondrial (CPS1, P31327); Probable arginine--tRNA ligase, mitochondrial (RARS2, Q5T160); Proline dehydrogenase 1, mitochondrial (PRODH, O43272); Bifunctional glutamate/proline--tRNA ligase (EPRS1, P07814); Prolyl 4-hydroxylase subunit alpha-3 (P4HA3, Q7Z4N8); Aspartate aminotransferase, cytoplasmic (GOT1, P17174); Pyrroline-5-carboxylate reductase 2 (PYCR2, Q96C36); Arginase-1 (ARG1, P05089); Argininosuccinate lyase (ASL, P04424); Glycine amidinotransferase, mitochondrial (GATM, P50440); Creatine kinase B-type (CKB, P12277); D-amino-acid oxidase (DAO, P14920); Argininosuccinate synthase (ASS1, P00966); Mitochondrial ornithine transporter 1 (SLC25A15, Q9Y619); Nitric oxide synthase, brain (NOS1, P29475); Ornithine carbamoyltransferase, mitochondrial (OTC, P00480); Guanidinoacetate N-methyltransferase (GAMT, Q14353); Glutamate dehydrogenase 1, mitochondrial (GLUD1, P00367)

Metabolites
1-Pyrroline-2-carboxylic acid; 1-Pyrroline-4-hydroxy-2-carboxylate; 1-Pyrroline-5-carboxylic acid; 4-Hydroxy-2-oxoglutaric acid; 4-Hydroxy-L-glutamic acid; 4-Hydroxyproline; Adenosine diphosphate; Adenosine monophosphate; Adenosine triphosphate; Ammonia; Argininosuccinic acid; Carbamoyl phosphate; Carbon dioxide; Citrulline; Creatine; D-Proline; Fumaric acid; Glycine; Guanidoacetic acid; Hydrogen Ion; Hydrogen peroxide; L-4-Hydroxyglutamate semialdehyde; L-Arginine; L-Aspartic acid; L-Glutamic acid; L-Glutamic γ-semialdehyde; L-Proline; N(omega)-Hydroxyarginine; NAD; NADH; NADP; NADPH; Nitric oxide; Ornithine; Oxalacetic acid; Oxoglutaric acid; Oxygen; Phosphate; Phosphocreatine; Phosphoric acid; Pyrophosphate; Pyrroline hydroxycarboxylic acid; S-Adenosylhomocysteine; S-Adenosylmethionine; Succinic acid; Urea; Water

References
PMID 1618792, PMID 1737786, PMID 2916581, PMID 16151897, PMID 19030957, PMID 9806879, PMID 6194510, PMID 6321498, PMID 11941481, PMID 3391281, PMID 3463959, PMID 2644168, PMID 9711878, PMID 12955727, PMID 11474210, PMID 3426581, PMID 3377777, PMID 3399399, PMID 3456579, PMID 3816496, PMID 2507357, PMID 8621661